A compound

## Properties
- Formula: C14H13NO
- Exact mass: 211.0997
- Mol weight: 211.26

## Pathways
- Chemical carcinogenesis - DNA adducts (map05204)

Name of this compound: 4-Acetylaminobiphenyl
KEGG compound C20285

## Cross-references
- CAS: 4075-79-0
- PubChem: 163312025
- ChEBI: 177487
